Pathway figure: Bcl-3 signaling cascade
Paper: Role of Bcl-3 in solid tumors. Vilma Maldonado, et al. Mol Cancer. 2011;10:152-152. PMC3258214, F1
Automatic matches of the figure's words to Homo sapiens gene names (unchecked): CYLD, TNF, IL10, STAT3
Automatic matches of the figure's words to Mus musculus gene names (unchecked): 20S, Cyld, Tnf, Il10, Stat3

Caption: Bcl-3 signaling cascade. Diverse cytokines activate an IKK or IKK-related kinase to induce processing of the p105 precursor to p50, which in turn dimerizes and binds Bcl-3. Bcl-3 is regulated by phosphorylation and ubiquitination, both of which have a positive effect on its function. CYLD deubiquitinates Bcl-3 and prevents its nuclear translocation and GSK3. Bcl-3 is also phosphorylated by GSK3, which delays its degradation by the proteosomal pathway. Nuclear Bcl-3 can both induce and repress expression of a diverse array of genes.
